N(6)-methyl-L-lysyl(36)-[histone H3] (cpd43301) in ModelSEED biochemistry

Formed in:
- O2 + 2-Oxoglutarate + N(6),N(6)-dimethyl-L-lysyl(36)-[histone H3] <=> CO2 + Succinate + Formaldehyde + N(6)-methyl-L-lysyl(36)-[histone H3] (rxn49432)
- 2 O2 + 2 2-Oxoglutarate + N(6),N(6),N(6)-trimethyl-L-lysyl(36)-[histone H3] <=> 2 CO2 + 2 Succinate + 2 Formaldehyde + N(6)-methyl-L-lysyl(36)-[histone H3] (rxn54828)
- S-Adenosyl-L-methionine + L-lysyl(36)-[histone H3] <=> S-Adenosyl-homocysteine + H+ + N(6)-methyl-L-lysyl(36)-[histone H3] (rxn54847)
Consumed in:
- O2 + 2-Oxoglutarate + N(6)-methyl-L-lysyl(36)-[histone H3] <=> CO2 + Succinate + Formaldehyde + L-lysyl(36)-[histone H3] (rxn48646)
- S-Adenosyl-L-methionine + N(6)-methyl-L-lysyl(36)-[histone H3] <=> S-Adenosyl-homocysteine + H+ + N(6),N(6)-dimethyl-L-lysyl(36)-[histone H3] (rxn54848)